One subsystem of iEC55989_1330, a genome-scale metabolic model of Escherichia coli 55989: 4 reactions and 4 genes.

- 2 Glyoxylate + H+ -> 2-Hydroxy-3-oxopropanoate + CO2 in the cytosol. Glyoxalate carboligase (EC 4.1.1.47), encoded by gcl.
- ATP + (R)-Glycerate -> 3-Phospho-D-glycerate + ADP + H+ in the cytosol. Glycerate kinase (EC 2.7.1.31), encoded by glxK.
- Glyoxylate + H+ + NADH -> Glycolate + NAD+ in the cytosol. Glycolate dehydrogenase (NAD) (EC 1.1.1.79, 1.1.1.26, 1.1.1.29), encoded by tiaE or ycdW.
- Glyoxylate + H+ + NADPH -> Glycolate + NADP+ in the cytosol. Glycolate dehydrogenase (NADP) (EC 1.1.1.79), encoded by ycdW or tiaE.

Subsystem: Glyoxylate Metabolism